Nucleus inner membrane
Organism: Homo sapiens
Source: TopDB, membrane

Members (12):
- EMD, LBR, LEMD3, MAJIN, MFSD10, NRM, SIGMAR1, SUN1, SUN2, TMEM120B, TMPO, TOR1AIP1